# glucocorticoid receptor DNA-binding factor 1
KEGG ortholog K05732
Symbol: ARHGAP35, GRLF1

Pathways:
* Focal adhesion (map04510)
* Cadherin signaling (map04519)
* Platelet activation (map04611)
* Leukocyte transendothelial migration (map04670)
* Regulation of actin cytoskeleton (map04810)

Functional classification:
* KEGG Orthology (KO) > Brite Hierarchies > Protein families: genetic information processing > Membrane trafficking
* Membrane trafficking > Others > Rho GTPase associated proteins > Rho GTPase-activating proteins

Genes in model organisms:
* Homo sapiens (human): ARHGAP35
* Mus musculus (house mouse): Arhgap35
* Drosophila melanogaster (fruit fly): RhoGAPp190
* Rattus norvegicus (rat): Arhgap35
* Danio rerio (zebrafish): arhgap35a, arhgap35b

Cross-references:
* GO: 0005096

References:
* Shen CH et al. Breast tumor kinase phosphorylates p190RhoGAP to regulate rho and ras and promote breast carcinoma growth, migration, and invasion. Cancer Res 68:7779-87 (2008) doi:10.1158/0008-5472.CAN-08-0997
* LeClerc S et al. Molecular cloning and characterization of a factor that binds the human glucocorticoid receptor gene and represses its expression. J Biol Chem 266:17333-40 (1991) PMID:1894621
